Reaction: UDPglucuronate + Entacapone <-> UDP + Entacapone glucuronide (SABIO-RK)

Homo sapiens: glucuronosyltransferase (EC 2.4.1.17), UGT1A9 (O60656). Source: Rapid simultaneous determination of metabolic clearance of multiple compounds catalyzed in vitro by recombinant human UDP-glucuronosyltransferases (PMID 15866534).
  - UDPglucuronate + Entacapone => UDP + Entacapone glucuronide; tissue liver; rate law Michaelis-Menten; recombinant; pH 7.4, 37 °C; Vmax 1.695e-07 mol s^-1 g^-1, concentration(Entacapone) 1.05e-05 to 0.000105 M, Km(Entacapone) 2.1e-05 M, concentration(unknown compound) 0.004 to 0.2 mg/ml, Vmax/Km(Entacapone) 0.00585 l g^-1 s^-1, concentration(UDPglucuronate) 0.001 M
Homo sapiens: glucuronosyltransferase (EC 2.4.1.17), UGT1A3 (P35503). Source: Rapid simultaneous determination of metabolic clearance of multiple compounds catalyzed in vitro by recombinant human UDP-glucuronosyltransferases (PMID 15866534).
  - UDPglucuronate + Entacapone => UDP + Entacapone glucuronide; tissue liver; rate law Michaelis-Menten; recombinant; pH 7.4, 37 °C; Vmax 1.037e-08 mol s^-1 g^-1, Vmax/Km(Entacapone) 4e-05 l g^-1 s^-1, concentration(unknown compound) 0.004 to 0.2 mg/ml, concentration(UDPglucuronate) 0.001 M, Km(Entacapone) 0.000259 M, concentration(Entacapone) 0.0001295 to 0.001295 M